# Lortalamine (USAN/INN)
KEGG drug D04781

## Properties
  Formula: C15H17ClN2O2
  Exact mass: 292.0979
  Mol weight: 292.76

## Efficacy
  Antidepressant, Selective noradrenaline reuptake inhibitor (NRI)

## Targets
  SLC6A2 (NAT1)

## Pathways of the targets
  Synaptic vesicle cycle (hsa04721)

## Class
  Neuropsychiatric agent
  DG03085  Selective norepinephrine reuptake inhibitor (NRI)

## Classification
  Drug groups > Neuropsychiatric agent > DG03085  Selective norepinephrine reuptake inhibitor (NRI)
  Target-based classification of drugs > Transporters > Solute carrier family > SLC6 > SLC6A2 (NAT1)

## Cross-references
  CAS: 70384-91-7
  PubChem: 47206591
  LigandBox: D04781
  NIKKAJI: J263.293D
